# TFTC histone acetylation complex
Organism: Homo sapiens
Complex Portal accession: CPX-903
Also called: TBP-free TAFII-containing complex; TBP-free TAF complex

A chromatin-acetylating transcription coactivator with histone acetyltransferase activity. TFTC is a TBP (TATA binding protein) independent transcription initiation factor, able to nucleate RNA polymerase II transcription. It acetylates histone H3 in both a free and a nucleosomal context, but preferentially in nucleosomes assembled on UV-irradiated DNA, indicating that TFTC may also function as a facilitator of DNA repair. It interacts with the splicing factor SF3B3 (Q15393). The complex also has histone H2A and H2B deubiquitinase activity which counteracts heterochromatin silencing. May include TAF6L (Q9Y6J9). Because of the similar subunit composition between the TFTC complex and the SAGA (also called STAGA) complex, it has been considered as the same complex in some publications (PMID:19114550, 25111486, 18206972, 15115762).

Gene Ontology: cysteine-type deubiquitinase activity (GO:0004843); H3 histone acetyltransferase activity (GO:0010484); zinc ion binding (GO:0008270); positive regulation of transcription, DNA-templated (GO:0045893); regulation of DNA repair (GO:0006282); core promoter sequence-specific DNA binding (GO:0001046); regulation of transcription from RNA polymerase II promoter (GO:0006357); damaged DNA binding (GO:0003684); histone binding (GO:0042393); transcription factor TFTC complex (GO:0033276)

Components:
1. zinc atom (CHEBI:27363)
2. TAF4 (Transcription initiation factor TFIID subunit 4, UniProt O00268)
3. ATXN7 (Ataxin-7, UniProt O15265)
4. SUPT3H (Transcription initiation protein SPT3 homolog, UniProt O75486)
5. TADA3 (Transcriptional adapter 3, UniProt O75528)
6. TAF5L (TAF5-like RNA polymerase II p300/CBP-associated factor-associated factor 65 kDa subunit 5L, UniProt O75529)
7. TAF6 (Transcription initiation factor TFIID subunit 6, UniProt P49848)
8. TAF10 (Transcription initiation factor TFIID subunit 10, UniProt Q12962)
9. ATXN7L3 (Ataxin-7-like protein 3, UniProt Q14CW9)
10. TAF5 (Transcription initiation factor TFIID subunit 5, UniProt Q15542)
11. TAF7 (Transcription initiation factor TFIID subunit 7, UniProt Q15545)
12. TAF12 (Transcription initiation factor TFIID subunit 12, UniProt Q16514)
13. TAF9 (Transcription initiation factor TFIID subunit 9, UniProt Q16594)
14. TAF2 (Transcription initiation factor TFIID subunit 2, UniProt Q6P1X5)
15. KAT2A (Histone acetyltransferase KAT2A, UniProt Q92830)
16. ENY2 (Transcription and mRNA export factor ENY2, UniProt Q9NPA8)
17. USP22 (Ubiquitin carboxyl-terminal hydrolase 22, UniProt Q9UPT9)
18. TRRAP (Transformation/transcription domain-associated protein, UniProt Q9Y4A5)

EC: 3.4.19.12, 2.3.1.48
Rhea reactions: RHEA:21992
PDB structures: 1h3o
Evidence: biological system reconstruction evidence based on inference from background scientific knowledge used in manual assertion (ECO:0005547)
References: PMID 15115762, PMID 10591645, PMID 9603525, PMID 10373431, PMID 18206972, PMID 11406595, PMID 33004486